LRRFIP1 (leucine rich repeat (in FLII) interacting protein 1)
Signalling relations curated in SPIKE. Organism: Homo sapiens.

Upstream: MIR21 inhibits (-) LRRFIP1. fluorescence intensity [Li 2009, PMID 19559015]
Interacts with: FLII [PMID 9671805]